Carboxyethyl-arginine beta-lactam-synthase (bls2, UniProt B5GLC7)

Organism: not recorded
EC: 6.3.3.4

Reactions catalysed:
L-N2-(2-Carboxyethyl)arginine + Adenosine triphosphate <=> Deoxyguanidinoproclavaminic acid + Adenosine monophosphate + Pyrophosphate